alprenolol
Type: synthetic organic, approved drug

Targets:
- β1-adrenoceptor [ADRB1] (agonist, partial agonist; pEC50 7.9-8.6; human; PMID 12761341, 41485077, 41289653)
- β1-adrenoceptor [ADRB1] (agonist, partial agonist; pKi 8.1-8.2; human; PMID 15655528, 9131260, 14730417, 41485077, 41289653, 21870877)
- β1-adrenoceptor [ADRB1] (antagonist, partial agonist; pKi 7.8-8.2; human; PMID 15655528, 9131260, 14730417, 41485077, 41289653, 21870877)
- β2-adrenoceptor [ADRB2] (agonist, partial agonist; pEC50 8.5-9.7; human; PMID 14645666, 41485077, 41289653, 15044629)
- β2-adrenoceptor [ADRB2] (agonist, partial agonist; pKd 8.8-9.5; human; PMID 15655528, 9131260, 14730417, 41485077, 41289653, 21870877)
- β2-adrenoceptor [ADRB2] (antagonist, partial agonist; pKi 9.0-9.2; human; PMID 15655528, 41485077, 41289653, 21870877)
- β2-adrenoceptor [ADRB2] (antagonist, partial agonist; pKi 9.0; human; PMID 15655528)
- β3-adrenoceptor [ADRB3] (agonist, partial agonist; pKi 6.9-7.5; human; PMID 15655528, 9131260, 7921620, 14730417, 21152092, 21870877)
- β3-adrenoceptor [Adrb3] (agonist, partial agonist; pKi 7.0; mouse; PMID 7921620)
- β3-adrenoceptor [ADRB3] (agonist, partial agonist; pEC50 5.6-6.7; human; PMID 7921620, 16129733)
- β3-adrenoceptor [Adrb3] (agonist, partial agonist; pEC50 6.1; mouse; PMID 7921620)
- β3-adrenoceptor [Adrb3] (antagonist, partial agonist; pKi 7.0; mouse; PMID 7921620)
- β3-adrenoceptor [ADRB3] (antagonist, partial agonist; pKi 6.9-7.5; human; PMID 15655528, 9131260, 7921620, 14730417, 21152092)